ALDH1A1: innate immunity interactions
Curated in InnateDB. Organism: Homo sapiens.

Ipo13 interacts with ALDH1A1 (physical association). two hybrid, PMID 27993670